hsa-miR-4659b-3p
Homo sapiens, miRTarBase

Content: experimentally tested microRNA to target interactions; genes are those of the organism named

Weak evidence from HITS-CLIP, PMID 19536157 (58):
SOCS5, CHMP3, BDKRB2, AMOTL1, DLC1, EPGN, TMEM151A, EED, DIP2A, RBM41, METTL15, TGOLN2, MAK16, PCDH17, TLR4, ACADL, PTPN11, SAMD5, TNRC6C, MMD, AGO1, PRKCB, PHLDA3, A1CF, SETD7,
CLLU1-AS1, PINX1, CMKLR1, FAM13B, SEC24A, NEGR1, ZG16, EMCN, RNF145, NKIRAS2, NUDT3, CYB5R4, MYLIP, VDR, SURF4, APOL6, CSRNP3, ZNF260, SRSF12, LGSN, RNF103-CHMP3, SUSD5, ZNF749, TMCO1, TMPRSS11B,
GABRB1, SHROOM4, TSHZ2, HAUS5, MSH3, BCLAF3, NPTX2, SYTL4

Weak evidence from HITS-CLIP, PMID 21572407 (1):
- TIGD5 (tigger transposable element derived 5)

Weak evidence from HITS-CLIP, PMID 23313552 (4):
- ERGIC1 (endoplasmic reticulum-golgi intermediate compartment 1)
- PURB (purine rich element binding protein B)
- TSLIG3B (tRNA splicing ligase complex subunit 3B)
- ZNF208 (zinc finger protein 208)

Weak evidence from HITS-CLIP, PMID 23824327 (109):
- ABI2 (abl interactor 2)
- ACVR2B (activin A receptor type 2B)
- ADRA2B (adrenoceptor alpha 2B)
- ARFGEF3 (ARFGEF family member 3)
- ARSL (arylsulfatase L)
- ASCL1 (achaete-scute family bHLH transcription factor 1)
- ASXL3 (ASXL transcriptional regulator 3)
- ATP1B4 (ATPase Na+/K+ transporting family member beta 4)
- ATP6AP1L (ATPase H+ transporting accessory protein 1 like (pseudogene))
- BDP1 (BDP1 general transcription factor IIIB subunit)
- BPNT1 (3'(2'), 5'-bisphosphate nucleotidase 1)
- BRD3 (bromodomain containing 3)
- C15orf40 (chromosome 15 open reading frame 40)
- C2CD4A (C2 calcium dependent domain containing 4A)
- CAPRIN1 (cell cycle associated protein 1)
- CCDC137 (coiled-coil domain containing 137)
- CCL16 (C-C motif chemokine ligand 16)
- CCRL2 (C-C motif chemokine receptor like 2)
- CD200 (CD200 molecule)
- CD226 (CD226 molecule)
- CDC73 (cell division cycle 73)
- CDH8 (cadherin 8)
- CDK13 (cyclin dependent kinase 13)
- CLDN16 (claudin 16)
- CLNK (cytokine dependent hematopoietic cell linker)
- COL4A4 (collagen type IV alpha 4 chain)
- COQ7 (coenzyme Q7, hydroxylase)
- CRISPLD2 (cysteine rich secretory protein LCCL domain containing 2)
- CSNK2A1 (casein kinase 2 alpha 1)
- CSRP3 (cysteine and glycine rich protein 3)
- DCTN3 (dynactin subunit 3)
- DOCK4 (dedicator of cytokinesis 4)
- DR1 (down-regulator of transcription 1)
- DUSP28 (dual specificity phosphatase 28)
- ESRP1 (epithelial splicing regulatory protein 1)
- FAXC (failed axon connections homolog, metaxin like GST domain containing)
- FBXO42 (F-box protein 42)
- FCRL4 (Fc receptor like 4)
- FEM1B (fem-1 homolog B)
- FNDC5 (fibronectin type III domain containing 5)
- GORAB (golgin, RAB6 interacting)
- GRIK3 (glutamate ionotropic receptor kainate type subunit 3)
- GYS2 (glycogen synthase 2)
- HAS2 (hyaluronan synthase 2)
- HBEGF (heparin binding EGF like growth factor)
- IER5 (immediate early response 5)
- ITPRIPL2 (ITPRIP like 2)
- KCTD12 (potassium channel tetramerization domain containing 12)
- KPNA4 (karyopherin subunit alpha 4)
- MAFG (MAF bZIP transcription factor G)
- MAGEB4 (MAGE family member B4)
- MECP2 (methyl-CpG binding protein 2)
- MPRIP (myosin phosphatase Rho interacting protein)
- MYOCD (myocardin)
- NFIC (nuclear factor I C)
- NFKBID (NFKB inhibitor delta)
- NLRP9 (NLR family pyrin domain containing 9)
- NOVA2 (NOVA alternative splicing regulator 2)
- NPRL3 (NPR3 like, GATOR1 complex subunit)
- ONECUT3 (one cut homeobox 3)
- OSCP1 (organic solute carrier partner 1)
- PELO (pelota mRNA surveillance and ribosome rescue factor)
- PLAAT3 (phospholipase A and acyltransferase 3)
- PLCXD3 (phosphatidylinositol specific phospholipase C X domain containing 3)
- PRKG2 (protein kinase cGMP-dependent 2)
- PRRG4 (proline rich and Gla domain 4)
- PTDSS1 (phosphatidylserine synthase 1)
- RALGAPA1 (Ral GTPase activating protein catalytic subunit alpha 1)
- RBM47 (RNA binding motif protein 47)
- SACK1F (scaffolding CK1 anchoring protein F)
- SC5D (sterol-C5-desaturase)
- SCNN1G (sodium channel epithelial 1 subunit gamma)
- SH3GLB1 (SH3 domain containing GRB2 like, endophilin B1)
- SHPK (sedoheptulokinase)
- SLC1A1 (solute carrier family 1 member 1)
- SLC25A46 (solute carrier family 25 member 46)
- SLC26A7 (solute carrier family 26 member 7)
- SLC35B3 (solute carrier family 35 member B3)
- SLC5A12 (solute carrier family 5 member 12)
- SPOP (speckle type BTB/POZ protein)
- SSTR2 (somatostatin receptor 2)
- STARD3NL (STARD3 N-terminal like)
- SUCLG2 (succinate-CoA ligase GDP-forming subunit beta)
- SYNJ2BP (synaptojanin 2 binding protein)
- SYT7 (synaptotagmin 7)
- TADA2A (transcriptional adaptor 2A)
- TASOR (transcription activation suppressor)
- TBL1X (transducin beta like 1 X-linked)
- TENM4 (teneurin transmembrane protein 4)
- TGFBRAP1 (transforming growth factor beta receptor associated protein 1)
- TMLHE (trimethyllysine hydroxylase, epsilon)
- TNFAIP3 (TNF alpha induced protein 3)
- TNFRSF13C (TNF receptor superfamily member 13C)
- TNRC6B (trinucleotide repeat containing adaptor 6B)
- TNS1 (tensin 1)
- TRAPPC13 (trafficking protein particle complex subunit 13)
- UFD1 (ubiquitin recognition factor in ER associated degradation 1)
- UGT8 (UDP glycosyltransferase 8)
- UQCRB (ubiquinol-cytochrome c reductase binding protein)
- USP13 (ubiquitin specific peptidase 13)
- ZDHHC20 (zDHHC palmitoyltransferase 20)
- ZKSCAN4 (zinc finger with KRAB and SCAN domains 4)
- ZNF22 (zinc finger protein 22)
- ZNF280B (zinc finger protein 280B)
- ZNF385D (zinc finger protein 385D)
- ZNF48 (zinc finger protein 48)
- ZNF518B (zinc finger protein 518B)
- ZNF701 (zinc finger protein 701)
- ZNF747 (zinc finger protein 747)

Weak evidence from HITS-CLIP, PMID 27418678 (4):
- C1S (complement C1s)
- MFHAS1 (multifunctional ROCO family signaling regulator 1)
- SEMA6D (semaphorin 6D)
- ZNF688 (zinc finger protein 688)

Weak evidence from PAR-CLIP, PMID 20371350 (6):
- FAM204A (family with sequence similarity 204 member A)
- MATR3 (matrin 3)
- RAB3IP (RAB3A interacting protein)
- PHB2 (prohibitin 2)
- FGF2 (fibroblast growth factor 2)
- ARPP19 (cAMP regulated phosphoprotein 19)

Weak evidence from PAR-CLIP, PMID 21572407 (11):
- ARSJ (arylsulfatase family member J)
- CDKN1A (cyclin dependent kinase inhibitor 1A)
- DDX3X (DEAD-box helicase 3 X-linked)
- DUSP1 (dual specificity phosphatase 1)
- EIF1AX (eukaryotic translation initiation factor 1A X-linked)
- RPL7L1 (ribosomal protein L7 like 1)
- RRAGC (Ras related GTP binding C)
- SERTAD2 (SERTA domain containing 2)
- SZRD1 (SUZ RNA binding domain containing 1)
- YOD1 (YOD1 deubiquitinase)
- ZNF200 (zinc finger protein 200)

Weak evidence from PAR-CLIP, PMID 22012620 (16):
- ANKRD49 (ankyrin repeat domain 49)
- ANKRD50 (ankyrin repeat domain 50)
- DIAPH2 (diaphanous related formin 2)
- FAM81B (family with sequence similarity 81 member B)
- LSAMP (limbic system associated membrane protein)
- MTARC1 (mitochondrial amidoxime reducing component 1)
- NOL9 (nucleolar protein 9)
- PLCL1 (phospholipase C like 1 (inactive))
- PLEK (pleckstrin)
- PLGRKT (plasminogen receptor with a C-terminal lysine)
- PROX2 (prospero homeobox 2)
- RNF111 (ring finger protein 111)
- SH3TC2 (SH3 domain and tetratricopeptide repeats 2)
- SLC38A9 (solute carrier family 38 member 9)
- SMG1 (SMG1 nonsense mediated mRNA decay associated PI3K related kinase)
- UNK (unk zinc finger)

Weak evidence from PAR-CLIP, PMID 22100165 (5):
- GREM1 (gremlin 1, DAN family BMP antagonist)
- HS3ST1 (heparan sulfate-glucosamine 3-sulfotransferase 1)
- MOB3B (MOB kinase activator 3B)
- TENM1 (teneurin transmembrane protein 1)
- TIGD2 (tigger transposable element derived 2)

Weak evidence from PAR-CLIP, PMID 22291592 (1):
- PLEKHA8 (pleckstrin homology domain containing A8)

Weak evidence from PAR-CLIP, PMID 23446348 (6):
ACSL6 NAGK ARHGAP21 DCAF7 CALM1 YES1

Weak evidence from PAR-CLIP, PMID 23592263 (3):
ARID2, ARID4B, POLQ

Weak evidence from PAR-CLIP, PMID 24398324 (1):
- LYRM2 (LYR motif containing 2)

Weak evidence from PAR-CLIP, PMID 26701625 (2):
- WNT16 (Wnt family member 16)
- MEX3C (mex-3 RNA binding family member C)

Weak evidence from PAR-CLIP, PMID 27292025 (3):
FAM227A, H2BC7, POTED
